Organisms with evidence: Dianthus caryophyllus
Source: MetaCyc

Reactions in order:
1. anthranilate + benzoyl-CoA => N-benzoylanthranilate + coenzyme A (EC 2.3.1.144)
   enzyme: anthranilate N-benzoyltransferase [Dianthus caryophyllus], encoded by HCBT3 (O23918), HCBT1 (O24645), HCBT2 (O23917)

Genes (3): HCBT3, HCBT1, HCBT2

This is the pathway benzoylanthranilate biosynthesis

Identifier: PWY-6323
Synonyms: dianthalexins biosynthesis; N-benzoyl-4-methoxyanthranilic acid biosynthesis
Pathway class: Aromatic Compound Biosynthesis
Expected taxonomic range: Caryophyllaceae; Dianthus
Expected taxonomic range: Caryophyllaceae; Dianthus
